cristae formation (Dmel)
GO-CAM causal activity model. Organism: Drosophila melanogaster.

Activities in causal order:
1. structural molecule activity, enabled by Mic10b (part of MICOS complex) [direct assay: PMID 38253420]
   occurs in: mitochondrial inner membrane [PMID 38253420]
   part of: cristae formation [PMID 38253420]
   is causally upstream of, positive effect (+) step 6 (Mitofilin activity) [direct assay: PMID 38253420]; step 2 (Mic26-27 activity) [direct assay: PMID 38253420]

2. activity of Mic26-27 (part of MICOS complex) [no data found: GO_REF:0000015]
   occurs in: mitochondrial inner membrane [PMID 38253420]
   part of: cristae formation [PMID 38253420]

3. activity of Adck1 [no data found: GO_REF:0000015]
   occurs in: mitochondrial inner membrane [GO_REF:0000024]
   part of: positive regulation of cristae formation [PMID 31125351]
   directly positively regulates (+) step 6 (Mitofilin activity) [mutant phenotype: PMID 31125351]; step 4 (YME1L ATP-dependent peptidase activity) [genetic interaction: PMID 31125351]

4. ATP-dependent peptidase activity, enabled by YME1L [sequence similarity: GO_REF:0000024]
   input: Opa1 [PMID 31125351]
   occurs in: mitochondrial inner membrane [GO_REF:0000024]
   part of: positive regulation of cristae formation [PMID 31125351]
   is causally upstream of, positive effect (+) step 5 (Opa1 GTPase activity) [sequence similarity: GO_REF:0000024]

5. GTPase activity, enabled by Opa1 [match to sequence model: PMID 18193945]
   occurs in: mitochondrion [PMID 24998521]
   part of: cristae formation [GO_REF:0000024]

6. activity of Mitofilin (part of MICOS complex) [no data found: GO_REF:0000015]
   occurs in: mitochondrial inner membrane [GO_REF:0000024]
   part of: cristae formation [PMID 38253420]
   is causally upstream of, positive effect (+) step 7 (Chchd3 activity) [author statement without traceable support: PMID 38253420]

7. activity of Chchd3 (part of MICOS complex) [no data found: GO_REF:0000015]
   occurs in: mitochondrial inner membrane [PMID 27317679]
   part of: cristae formation [PMID 27317679]
   is causally upstream of, positive effect (+) step 8 (QIL1 activity) [direct assay: PMID 38253420]

8. activity of QIL1 (part of MICOS complex) [no data found: GO_REF:0000015]
   occurs in: mitochondrial inner membrane [PMID 38253420]
   part of: cristae formation [PMID 25997101]

9. activity of CG8531 [sequence similarity: GO_REF:0000024]
   occurs in: mitochondrion [GO_REF:0000024]
   part of: cristae formation [GO_REF:0000024]

Gene products: Adck1, CG8531, Chchd3, Mic10b, Mic26-27, Mitofilin, Opa1, QIL1, YME1L